# (R)-2-aza-beta-tyrosyl-[pcp]:FADH2 oxidoreductase
KEGG reaction R11393

Equation:
(R)-2-Aza-beta-tyrosyl-[pcp] + FADH2 + Cl- + Oxygen + H+ <=> (R)-2-Aza-3-chloro-beta-tyrosyl-[pcp] + FAD + 2 H2O

Compounds:
  H2O (C00001, H2O)
  Oxygen (C00007, O2)
  FAD (C00016, C27H33N9O15P2)
  H+ (C00080, H)
  Cl- (C00698, Cl)
  FADH2 (C01352, C27H35N9O15P2)
  (R)-2-Aza-beta-tyrosyl-[pcp] (C21327, C8H9N2O2SR)
  (R)-2-Aza-3-chloro-beta-tyrosyl-[pcp] (C21328, C8H8ClN2O2SR)

Substrate-product pairs:
  (R)-2-Aza-beta-tyrosyl-[pcp] / (R)-2-Aza-3-chloro-beta-tyrosyl-[pcp] (RC03431)

Pathways:
  Biosynthesis of enediyne antibiotics (map01059)
  Metabolic pathways (map01100)
  Biosynthesis of secondary metabolites (map01110)

Modules:
  Kedarcidin 2-aza-3-chloro-beta-tyrosine moiety biosynthesis, azatyrosine => 2-aza-3-chloro-beta-tyrosyl-PCP (M00832)

Enzymes:
  (EC 1.14.19.-)

Orthologs:
  FAD-dependent halogenase (cepH, sgcC3, K16431)
  flavin reductase (sgcE6, mdpE6, K21185)
